Data on one enzyme class from the literature (BRENDA) (part 2 of 3)

Nandakumar, J.; Ho, C.K.; Lima, C.D.; Shuman, S. RNA substrate specificity and structure-guided mutational analysis of bacteriophage T4 RNA ligase 2 (2004), J. Biol. Chem., 279, 31337-31347.
Organisms: Tequatrovirus T4
Substrates and products: ATP + (ribonucleotide)n + (ribonucleotide)m -> AMP + diphosphate + (ribonucleotide)n+m (neither dATP, GTP, CTP, nor UTP can substitute for ATP. RNA ligation at a 3'-OH/5'-PO4 nick in a double-stranded RNA or an RNA-DNA hybrid)
Metals and ions: Mg2+ (Mg2+ or Mn2+ required); Mn2+ (Mg2+ or Mn2+ required)
Variants: D135A (about 5% of the ligation activity of wild-type enzyme, mutant enzyme displays 4% of the adenylyltransferase activity observed with wild-type enzyme); D292A (no ligation activity); D292E (about 10% of the ligation activity of wild-type enzyme); D308A (about 70% of the ligation activity of wild-type enzyme); E139A (about as active as wild-type enzyme in RNA ligation, mutant displays near wild-type adenylyltransferase activity); E295A (about as active as wild-type enzyme in RNA ligation); E296A (about 10% of the ligation activity of wild-type enzyme); E299A (about 80% of the ligation activity of wild-type enzyme); E29A (about 90% of the RNA ligation activity of wild-type enzyme, mutant displays near wild-type adenylyltransferase activity); E300A (about 50% of the ligation activity of wild-type enzyme); E63A (about 80% of the RNA ligation activity of wild-type enzyme, mutant displays near wild-type adenylyltransferase activity); K107A (about as active as wild-type enzyme in RNA ligation, mutant displays near wild-type adenylyltransferase activity); K273A (about as active as wild-type enzyme in RNA ligation); K314A (about as active as wild-type enzyme in RNA ligation); K315A (about 90% of the ligation activity of wild-type enzyme); K319A (about as active as wild-type enzyme in RNA ligation); K54A (about 15% of the RNA ligation activity of wild-type enzyme, mutant displays near wild-type adenylyltransferase activity); N309A (about 70% of the ligation activity of wild-type enzyme); Q106A (about 20% of the RNA ligation activity of wild-type enzyme, mutant displays near wild-type adenylyltransferase activity); R155A (about 35% of the ligation activity of wild-type enzyme, mutant enzyme displays 16% of the adenylyltransferase activity observed with wild-type enzyme); R221A (about 60% of the ligation activity of wild-type enzyme, mutant displays near wild-type adenylyltransferase activity); R266A (no ligation activity); R266K (about 50% of the ligation activity of wild-type enzyme); R266Q (no ligation activity); R33A (no ligation activity, mutant enzyme displays 3% of the adenylyltransferase activity observed with wild-type enzyme); S170A (about 5% of the ligation activity of wild-type enzyme, mutant enzyme displays 8% of the adenylyltransferase activity observed with wild-type enzyme); S272A (about 50% of the ligation activity of wild-type enzyme); S292N (about 25% of the ligation activity of wild-type enzyme); W329A (about as active as wild-type enzyme in RNA ligation); Y136A (about 95% of the ligation activity of wild-type enzyme, mutant displays near wild-type adenylyltransferase activity); Y5A (about 10% of the RNA ligation activity of wild-type enzyme, mutant enzyme displays 39% of the adenylyltransferase activity observed with wild-type enzyme)

Martins, A.; Shuman, S. An RNA ligase from Deinococcus radiodurans (2004), J. Biol. Chem., 279, 50654-50661.
Organisms: Deinococcus radiodurans
Substrates and products: ATP + (ribonucleotide)n + (ribonucleotide)m -> AMP + diphosphate + (ribonucleotide)n+m (DraRnl seals 3'-OH/5'-PO4 RNA nicks in either a duplex RNA or an RNA:DNA hybrid, but it cannot seal 3'-OH/5'-PO4 DNA nicks)
Variants: DELTA1-105 (reacts with ATP to form covalent protein-adenylate adducts,mutant protein retains RNA sealing activity); DELTA1-125 (reacts with ATP to form covalent protein-adenylate adducts, mutant protein retains RNA sealing activity); DELTA1-135 (does not reacts with ATP to form covalent protein-adenylate adducts, mutant enzyme is unable to seal RNA strands); E278A (mutant enzyme retains adenylyltransferase and RNA ligase activities); K165A (mutant is inert in enzyme-adenylate formation and nick-joining)

Deng, J.; Schnaufer, A.; Salavati, R.; Stuart, K.D.; Hol, W.G. High resolution crystal structure of a key editosome enzyme from Trypanosoma brucei:RNA editing ligase 1 (2004), J. Mol. Biol., 343, 601-613.
Organisms: Trypanosoma brucei
Natural substrates and products: ATP + (ribonucleotide)n + (ribonucleotide)m -> AMP + diphosphate + (ribonucleotide)n+m (the enzyme is essential for survival of both insect and bloodstream forms of the parasite)
Substrates and products: ATP + (ribonucleotide)n + (ribonucleotide)m -> AMP + diphosphate + (ribonucleotide)n+m
Metals and ions: Mg2+ (magnesium ion interacts with the beta and gamma-phosphate groups and is almost perfectly octahedrally coordinated by six phosphate and water oxygen atoms)
Crystal structure: crystal structure of the catalytic domain of TbREL1 at 1.2 A resolution, in complex with ATP and magnesium.The magnesium ion interacts with the beta and gamma-phosphate groups and is almost perfectly octahedrally coordinated by six phosphate and water oxygen atoms. Sitting-drop, vapor-diffusion with 100 mM HEPES, 100 mM Mg2+ and 35% (w/v) PEG3350 at pH 7.0. The crystal belongs to space group P2(1), with cell dimensions of a = 44.9 A, b = 58.6 A, c = 53.0 A and beta = 100.2°, and one molecule in the asymmetric unit
Cloning: expression in Escherichia coli BL21goldDE3
Purification: recombinant

Blondal, T.; Thorisdottir, A.; Unnsteinsdottir, U.; Hjorleifsdottir, S.; Aevarsson, A.; Ernstsson, S.; Fridjonsson, O.H.; Skirnisdottir, S.; Wheat, J.O.; Hermannsdottir, A.G.; Sigurdsson, S.T.; Hreggvidsson, G.O.; Smith, A.V.; Kristjansson, J.K. Isolation and characterization of a thermostable RNA ligase 1 from a Thermus scotoductus bacteriophage TS2126 with good single-stranded DNA ligation properties (2005), Nucleic Acids Res., 33, 135-142.
Organisms: Phage TS2126
Substrates and products: ATP + (ribonucleotide)n + (ribonucleotide)m -> AMP + diphosphate + (ribonucleotide)n+m (the TS2126 RNA ligase catalyzes both inter- and intra-molecular single-stranded DNA ligation to more than 50% completion in not more than a few hours at an elevated temperature, although favoring intramolecular ligation on RNA and single-stranded DNA substrates)
Metals and ions: Mg2+ (activates, optimum: 5-10 mM); Mn2+ (activates, showing slightly higher activity than Mg2+)
Inhibitors (-): ATP (above 2.5 mM, complete inhibition at 10 mM. The inhibition can be partially rescued by adding more Mg2+ to the reaction)
KM: 0.007 mM for ATP (activity with RNA); 0.04 mM for ATP (activity with DNA)
pH optimum: 7.5-8 (MOPS buffer)
pH range: 7-8.5 (pH 7.0: about 40% of maximal activity, pH 8.5: about 30% of maximal activity)
Temperature optimum: 65-70 °C
Temperature range: 50-75 °C (50°C: about 35% of maximal activity, 75°C: about 60% of maximal activity)
Thermal stability: 65 °C (realatively stable at); 80 °C (loses all activity above)
Cloning: RNA ligase gene is inserted into a pET23b expression vector with a C-terminal His6-tag. This vector is transformed into Escherichia coli strain BL21
Application: molecular biology (RNA ligase-mediated rapid amplification of cDNA ends (RLM-RACE)); molecular biology (the properties of TS2126 RNA ligase 1 makes it very attractive for processes like adaptor ligation, and single-stranded solid phase gene synthesis)

Gao, G.; Simpson, A.M.; Kang, X.; Rogers, K.; Nebohacova, M.; Li, F.; Simpson, L. Functional complementation of Trypanosoma brucei RNA in vitro editing with recombinant RNA ligase (2005), Proc. Natl. Acad. Sci. USA, 102, 4712-4717.
Organisms: Leishmania tarentolae, Trypanosoma brucei
Substrates and products: ATP + (ribonucleotide)n + (ribonucleotide)m -> AMP + diphosphate + (ribonucleotide)n+m [Trypanosoma brucei, Leishmania tarentolae]
Cloning: enzymatically active Leishmania tarentolae REL1 and REL2 and Trypanosoma brucei REL1 proteins from a Baculovirus expression system. The recombinant proteins can each integrate into an L-complex that has been depleted of the cognate ligase by RNAi. In the case of REL1, the integration of the recombinant enzyme functionally complements the REL1-depleted L-complex in an in vitro editing system [Trypanosoma brucei, Leishmania tarentolae]

Nandakumar, J.; Shuman, S.; Lima, C.D. RNA ligase structures reveal the basis for RNA specificity and conformational changes that drive ligation forward (2006), Cell, 127, 71-84.
Organisms: Tequatrovirus T4
Crystal structure: hanging-drop vapor diffusion. Crystal structures of: 1. Covalent Rnl2-AMP intermediate, 2. Rnl2 bound to an adenylylated nicked duplex, captured immediately following reaction step 2, 3. Rnl2 at an adenylylated nick in a state poised for step 3. These structures illuminate the stereochemistry of nucleotidyl transfer and reveal how remodeling of active-site contacts and conformational changes propel the ligation reaction forward

Sillero, M.A.; de Diego, A.; Silles, E.; Perez-Zuniga, F.; Sillero, A. Synthesis of bisphosphonate derivatives of ATP by T4 RNA ligase (2006), FEBS Lett., 580, 5723-5727.
Organisms: Tequatrovirus T4
Substrates and products: ATP + clodronate -> adenosine 5'-(beta,gamma-dichloromethylenetriphosphate) + ?; ATP + etidronate -> ? (weak activity); ATP + methylenebisphosphonate -> adenosine 5'-(beta,gamma-methylenetriphosphate) + ?; no activity with alendronate nor pamidronate
KM: 0.26 mM for methylenebisphosphonate; 0.54 mM for clodronate; 4.3 mM for etidronate
kcat: 0.028 s-1 for etidronate; 0.28 s-1 for methylenebisphosphonate; 0.29 s-1 for clodronate

El Omari, K.; Ren, J.; Bird, L.E.; Bona, M.K.; Klarmann, G.; LeGrice, S.F.; Stammers, D.K.; J. Biol. Chem. 281, 1573-1579 (2006) Molecular architecture and ligand recognition determinants for T4 RNA ligase
Organisms: Tequatrovirus T4
Metals and ions: Mg2+ (the active site contains two metal ions, consistent with the two-magnesium ion catalytic mechanism)
Crystal structure: 2.2 A resolution, crystal structure of a complete RNA ligase, Rnl1, in complex with adenosine 5'-(alpha,beta-methylenetriphosphate)

Wang, L.K.; Schwer, B.; Englert, M.; Beier, H.; Shuman, S. Structure-function analysis of the kinase-CPD domain of yeast tRNA ligase (Trl1) and requirements for complementation of tRNA splicing by a plant Trl1 homolog (2006), Nucleic Acids Res., 34, 517-527.
Organisms: Saccharomyces cerevisiae
Natural substrates and products: ATP + (ribonucleotide)n + (ribonucleotide)m -> AMP + diphosphate + (ribonucleotide)n+m (Trl1 executes the end-healing and end-sealing steps of tRNA splicing, requires a 2'-PO4 end for tRNA splicing in vivo)
Variants: D425N (lethal mutation); D726A (lethal mutation); E218A (lethal mutation); E326A (lethal mutation); E741A (lethal mutation); H1060A (lethal mutation); H515A (lethal mutation); H515N (lethal mutation); H515Q (lethal mutation); H777N (lethal mutation); H777Q (lethal mutation); K152A (lethal mutation); K541A (lethal mutation); K543A (lethal mutation); R463A (lethal mutation); R463K (lethal mutation); R463Q (lethal mutation); R511K (lethal mutation); R511Q (lethal mutation); S701A (lethal mutation); T1001A (lethal mutation); T675A (lethal mutation); T675V (lethal mutation)
Cloning: expression in Escherichia coli

Raymond, A.; Shuman, S. Deinococcus radiodurans RNA ligase exemplifies a novel ligase clade with a distinctive N-terminal module that is important for 5-PO4 nick sealing and ligase adenylylation but dispensable for phosphodiester formation at an adenylylated nick (2007), Nucleic Acids Res., 35, 839-849.
Organisms: Deinococcus radiodurans
Variants: E230A (mutant is defective in phosphodiester formation at a preadenylylated nick); E230A (mutant is dysfunctional in ligase adenylylation); E230D (mutation reduces nick sealing activity to 1% of the wild-type level); E230Q (mutation reduces nick sealing activity to less than 1% of the wild-type level); E305A (mutant is defective in phosphodiester formation at a preadenylylated nick); E305A (mutant is dysfunctional in ligase adenylylation); E305D (mutation reduces nick sealing activity to 1% of the wild-type level); E305Q (mutation reduces nick sealing activity to 7% of the wild-type level); F281A (mutant is defective in phosphodiester formation at a preadenylylated nick); F281A (mutant is dysfunctional in ligase adenylylation); F281L (mutation reduces nick sealing activity to 5% of the wild-type level); G168A (mutant is defective in phosphodiester formation at a preadenylylated nick); G168A (mutant is dysfunctional in ligase adenylylation); H167A (mutant is dysfunctional in ligase adenylylation); H167N (mutation reduces nick sealing activity to 7% of the wild-type level); H167Q (mutation reduces nick sealing activity to less than 1% of the wild-type level); K186A (mutant is dysfunctional in ligase adenylylation); K186Q (mutation reduces nick sealing activity to 1% of the wild-type level); K186R (mutation reduces nick sealing activity to 3% of the wild-type level); K326Q (mutation reduces nick sealing activity to less than 1% of the wild-type level); K326R (mutation reduces nick sealing activity to 3% of the wild-type level); S185N (mutation reduces nick sealing activity to less than 1% of the wild-type level); S185T (mutation reduces nick sealing activity to 12% of the wild-type level); T163A (mutant is dysfunctional in ligase adenylylation); T163S (mutation reduces nick sealing activity to 2% of the wild-type level); T163V (mutation reduces nick sealing activity to 30% of the wild-type level)

Stark, M.R.; Pleiss, J.A.; Deras, M.; Scaringe, S.A.; Rader, S.D. An RNA ligase-mediated method for the efficient creation of large, synthetic RNAs (2006), RNA, 12, 2014-2019.
Organisms: Tequatrovirus T4
Application: synthesis (RNA ligase-mediated method for the efficient creation of large, synthetic RNAs)

Wang, L.K.; Nandakumar, J.; Schwer, B.; Shuman, S. The C-terminal domain of T4 RNA ligase 1 confers specificity for tRNA repair (2007), RNA, 13, 1235-1244.
Organisms: Tequatrovirus T4
Substrates and products: ATP + (ribonucleotide)n + (ribonucleotide)m -> AMP + diphosphate + (ribonucleotide)n+m (Rnl1 has an inherent specificity for sealing tRNA with a break in the anticodon loop. The tRNA specificity is imparted by the C domain)
Variants: H250A (pRNA circularization by the mutant enzyme is 6% of the wild-type rate); K117A (mutation is lethal in vivo); L104A (L104A strain is temperature sensitive, no growth at 37°C); L104A (pRNA circularization by the mutant enzyme is 6% of the wild-type rate); S121A, S124A, and H250 strains grow at all temperatures; S103A (pRNA circularization by the mutant enzyme is 5% of the wild-type rate); S103A (S103A strain is temperature sensitive, no growth at 37°C); S118A (S118 strain is temperature sensitive, no growth at 37°C)

Robertson, M.P.; Scott, W.G. The structural basis of ribozyme-catalyzed RNA assembly (2007), Science, 315, 1549-1553.
Organisms: Enterobacteria phage L1
Natural substrates and products: ATP + (ribonucleotide)n + (ribonucleotide)m -> AMP + diphosphate + (ribonucleotide)n+m (the L1 ligase is regioselective for formation of the biologically relevant 5' to 3' phosphodiester bond rather than a 5' to 2' bond)
Metals and ions: Mg2+ (L1 ligase is an obligate metalloenzyme that is highly specific for Mg2+. It is selected in the presence of 60 mM MgCl2 and functions optimally in Mg2+ concentrations as high as 100 mM)
Crystal structure: 2.6 A crystal structure

Vicens, Q.; Cech, T.R. A natural ribozyme with 3,5 RNA ligase activity (2009), Nat. Chem. Biol., 5, 97-99.
Organisms: Anabaena sp.
Natural substrates and products: the group I intron from cyanobacterium Anabaena sp. catalyzes phosphodiester bond formation using a triphosphate on the 5'-terminal nucleotide, much like protein polymerases and engineered ribozymes. In the process, this ribozyme forms a unique circular RNA that incorporates the exogenous guanosine cofactor added during self-splicing

Torchia, C.; Takagi, Y.; Ho, C.K. Archaeal RNA ligase is a homodimeric protein that catalyzes intramolecular ligation of single-stranded RNA and DNA (2008), Nucleic Acids Res., 36, 6218-6227.
Organisms: Methanothermobacter thermautotrophicus
Substrates and products: (deoxyribonucleotide)n -> circular (deoxyribonucleotide)n; (ribonucleotide)n -> circular (ribonucleotide)n; ATP + (deoxyribonucleotide)n -> adenylyl-(deoxyribonucleotide)n + diphosphate; ATP + (ribonucleotide)n -> adenylyl-(ribonucleotide)n + diphosphate; enzyme does not discriminate between RNA and DNA for phosphodiester bond formation; intramolecular ligation of 5'-PO4 single-strand RNA to form a covalently closed circular RNA molecule through ligase-adenylylate and RNA-adenylylate intermediates AppRNA. At the optimal temperature of 65°C, AppRNA is predominantly ligated to a circular product. At 35°C, phosphodiester bond formation is suppressed and the majority of the AppRNA is deadenylylated
Variants: expression of N-terminal amino acids 1-253 gives a protein defective in overall ligation but retaining the ability to form EpA intermediate, bind to pRNA and transfer AMP to pRNA, albeit less efficiently than wild-type ligase. Expression of amino acids 255-381 results in a protein that fails to form a detectable protein-RNA complex and does not support overall ligation or RNA circularization
Subunits: dimer (2 * 45000, calculated and sedimentation analysis); the C-terminal 127 amino acid segment is required for dimerization
Molecular weight: 45000 Da (2 * 45000, calculated and sedimentation analysis)
Temperature optimum: 65 °C (RNA-adenylylate intermediates AppRNA are predominantly ligated to a circular product)
Temperature range: 35 °C (phosphodiester bond formation is suppressed and the majority of the RNA-adenylylate intermediates AppRNA are deadenylylated)
Cloning: expression in Escherichia coli

Nelissen, F.H.; van Gammeren, A.J.; Tessari, M.; Girard, F.C.; Heus, H.A.; Wijmenga, S.S. Multiple segmental and selective isotope labeling of large RNA for NMR structural studies (2008), Nucleic Acids Res., 36, e89.
Organisms: Tequatrovirus T4
Application: synthesis (selective isotope labeling of RNA by introducing a labeled RNA segment via a two-step protocol, which uses T4 DNA ligase and T4 RNA ligase 1, and a one-pot protocol, which uses T4 RNA ligase 1 alone. Protection of termini is not required, provided segmentation sites can be chosen such that the segments fold into the target structure or target-like structures and thus are not trapped into stable alternate structures. Labeling protocols are generally applicable to large RNA molecules and can be extended to more than three segments)

Amaro, R.E.; Schnaufer, A.; Interthal, H.; Hol, W.; Stuart, K.D.; McCammon, J.A. Discovery of drug-like inhibitors of an essential RNA-editing ligase in Trypanosoma brucei (2008), Proc. Natl. Acad. Sci. USA, 105, 17278-17283.
Organisms: Trypanosoma brucei
Inhibitors (-): 1-amino-4-(3-(aminosulfonyl)anilino)-9,10-dioxo-9,10-dihydro-2-anthracenesulfonic acid (68.5% residual activity at 0.01 mM, presence of Triton X-100. Molecular dynamics simulations); 3-((4-(ethylamino)phenyl)diazenyl)-4,5-dihydroxy-2,7-naphthalenedisulfonic acid (4.1% residual activity at 0.01 mM, presence of Triton X-100. Molecular dynamics simulations); 3-((5-chloro-2-hydroxyphenyl)diazenyl)-4,5-dihydroxy-2,7-naphthalenedisulfonic acid (8.6% residual activity at 0.01 mM, presence of Triton X-100. Molecular dynamics simulations); 4,5-dihydroxy-3-(1-naphthyldiazenyl)-2,7-naphthalenedisulfonic acid (43.1% residual activity at 0.01 mM, presence of Triton X-100. Molecular dynamics simulations)
Crystal structure: virtual screen of REL1 crystal structure for inhibitors

Sillero, M.A.; de Diego, A.; Tavares, J.E.; Silva, J.A.; Perez-Zuniga, F.J.; Sillero, A. Synthesis of ATP derivatives of compounds of the mevalonate pathway (isopentenyl di- and triphosphate; geranyl di- and triphosphate, farnesyl di- and triphosphate, and dimethylallyl diphosphate) catalyzed by T4 RNA ligase, T4 DNA ligase and other ligases (2009), Biochem. Pharmacol., 78, 335-343.
Organisms: Tequatrovirus T4
Substrates and products: ATP + (2E,6E)-farnesyl diphosphate => (2E,6E)-farnesyl-triphospho(5')adenosine + diphosphate (assay contains pyruvate kinase, phosphoenolpyruvate and pyrophosphatase to recover ATP); ATP + (2E,6E)-farnesyl triphosphate => (2E,6E)-farnesyl-tetraphospho(5')adenosine + diphosphate (assay contains pyruvate kinase, phosphoenolpyruvate and pyrophosphatase to recover ATP); ATP + dimethylallyl diphosphate => dimethylallyl-triphospho(5')adenosine + diphosphate (assay contains pyruvate kinase, phosphoenolpyruvate and pyrophosphatase to recover ATP); ATP + geranyl diphosphate => geranyl-triphospho(5')adenosine + diphosphate (assay contains pyruvate kinase, phosphoenolpyruvate and pyrophosphatase to recover ATP); ATP + geranyl triphosphate => geranyl-tetraphospho(5')adenosine + diphosphate (assay contains pyruvate kinase, phosphoenolpyruvate and pyrophosphatase to recover ATP); ATP + isopentenyl diphosphate => adenosine 5'-isopentenyl triphosphate + diphosphate (assay contains pyruvate kinase, phosphoenolpyruvate and pyrophosphatase to recover ATP); ATP + isopentenyl triphosphate => isopentenyl-tetraphospho(5')adenosine + diphosphate (assay contains pyruvate kinase, phosphoenolpyruvate and pyrophosphatase to recover ATP)
KM: 0.07 mM for (2E,6E)-farnesyl triphosphate; 0.23 mM for geranyl triphosphate; 0.24 mM for (2E,6E)-farnesyl diphosphate; 0.29 mM for geranyl diphosphate; 0.86 mM for dimethylallyl diphosphate; 3.6 mM for isopentenyl triphosphate; 4.9 mM for isopentenyl diphosphate
kcat: 0.9 s-1 for isopentenyl diphosphate; 3.1 s-1 for dimethylallyl diphosphate; 6.7 s-1 for isopentenyl triphosphate; 8.6 s-1 for geranyl diphosphate; 11.6 s-1 for (2E,6E)-farnesyl triphosphate; 12.1 s-1 for (2E,6E)-farnesyl diphosphate; 52.2 s-1 for geranyl triphosphate
kcat/KM: 2.5 mM-1 s-1 for geranyl diphosphate; 2.7 mM-1 s-1 for dimethylallyl diphosphate; 2.9 mM-1 s-1 for (2E,6E)-farnesyl diphosphate; 4.5 mM-1 s-1 for isopentenyl diphosphate; 12 mM-1 s-1 for geranyl triphosphate; 24 mM-1 s-1 for isopentenyl triphosphate; 166 mM-1 s-1 for (2E,6E)-farnesyl triphosphate
Specific activity: 0.0034 µmol/min/mg (with geranyl diphosphate as substrate); 0.0037 µmol/min/mg (with dimethylallyl diphosphate as substrate); 0.004 µmol/min/mg (with (2E,6E)-farnesyl diphosphate as substrate); 0.0062 µmol/min/mg (with isopentenyl diphosphate as substrate); 0.016 µmol/min/mg (with (2E,6E)-farnesyl triphosphate as substrate); 0.0166 µmol/min/mg (with geranyl triphosphate as substrate); 0.0335 µmol/min/mg (with isopentenyl triphosphate as substrate)

Swift, R.V.; Amaro, R.E. Discovery and design of DNA and RNA ligase inhibitors in infectious microorganisms (2009), Expert Opin. Drug Discov., 4, 1281-1294.
Organisms: Trypanosoma brucei
Inhibitors (-): inhibitors in infectious microorganisms

Park, K.; Choi, B.R.; Kim, Y.S.; Shin, S.; Hah, S.S.; Jung, W.; Oh, S.; Kim, D.E. Detection of single-base mutation in RNA using T4 RNA ligase-based nick-joining or DNAzyme-based nick-generation (2011), Anal. Biochem., 414, 303-305.
Organisms: Tequatrovirus T4
Substrates and products: T4 RNA ligase possesses nick-joining activity in RNA/DNA hybrids against junctional matches/mismatches complementary to the RNA strand as a ligation template. When a junctional mismatch is present at the 30-terminal of RNA probe, the nick-joining activity of T4Rnl2 is inhibited

Makino, S.; Sawasaki, T.; Endo, Y.; Takai, K. In vitro dissection revealed that the kinase domain of wheat RNA ligase is physically isolatable from the flanking domains as a non-overlapping domain enzyme (2010), Biochem. Biophys. Res. Commun., 397, 762-766.
Organisms: Triticum aestivum
Substrates and products: ATP + (ribonucleotide)n + (ribonucleotide)m -> AMP + diphosphate + (ribonucleotide)n+m; wheat RNA ligase contains 5'-hydroxyl kinase, 2',3'-cyclic phosphate 3'-phosphodiesterase, and 5'-phosphate 2'-phosphate-3'-hydroxyl RNA ligase activities

Makino, S.; Sawasaki, T.; Endo, Y.; Takai, K. Use of domain enzymes from wheat RNA ligase for in vitro preparation of RNA molecules (2011), Biochem. Biophys. Res. Commun., 404, 1050-1054.
Organisms: Triticum aestivum
Substrates and products: ATP + (ribonucleotide)n + (ribonucleotide)m -> AMP + diphosphate + (ribonucleotide)n+m; wheat RNA ligase can be dissected into three isolated domain enzymes that are responsible for its core ligase, 5'-kinase, and 2',3'-cyclic phosphate 3'-phosphodiesterase activities, respectively. A side reaction on 5'-tri/diphosphate RNAs is dependent on ATP, a 2'-phosphate-3'-hydroxyl end, and the ligase domain. Two RNA molecules having 5'-hydroxyl and 2',3'-cyclic monophosphate groups are ligated almost stoichiometrically after separate conversion of respective terminal phosphate states into reactive ones

Durrant, J.D.; Hall, L.; Swift, R.V.; Landon, M.; Schnaufer, A.; Amaro, R.E. Novel naphthalene-based inhibitors of Trypanosoma brucei RNA editing ligase 1 (2010), PLoS Negl. Trop. Dis., 4, e803.
Organisms: Trypanosoma brucei
Substrates and products: ATP + (ribonucleotide)n + (ribonucleotide)m -> AMP + diphosphate + (ribonucleotide)n+m
Inhibitors (-): 2-naphthoic acid; 2-nitronaphthalene; 4,5-dihydroxynaphthalene-2,7-disulfonate; 4-hydroxy-3-[(E)-(5-hydroxy-7-sulfonaphthalen-2-yl)diazenyl]-7-[(1-phenylethenyl)amino]naphthalene-2-sulfonic acid; 6-hydroxy-5-[(E)-[3-[(E)-(2-hydroxynaphthalen-1-yl)diazenyl]-5-sulfophenyl]diazenyl]naphthalene-2-sulfonic acid; 7,7'-iminobis(4-hydroxynaphthalene-2-sulfonic acid); 7-amino-4-hydroxy-3-[(E)-(5-hydroxy-7-sulfonaphthalen-2-yl)diazenyl]naphthalene-2-sulfonic acid; naphthalene-2-sulfonic acid
IC50: 0.00153 mM for 7-amino-4-hydroxy-3-[(E)-(5-hydroxy-7-sulfonaphthalen-2-yl)diazenyl]naphthalene-2-sulfonic acid (pH and temperature not specified in the publication); 0.00159 mM for 6-hydroxy-5-[(E)-[3-[(E)-(2-hydroxynaphthalen-1-yl)diazenyl]-5-sulfophenyl]diazenyl]naphthalene-2-sulfonic acid (pH and temperature not specified in the publication); 0.00216 mM for 4-hydroxy-3-[(E)-(5-hydroxy-7-sulfonaphthalen-2-yl)diazenyl]-7-[(1-phenylethenyl)amino]naphthalene-2-sulfonic acid (pH and temperature not specified in the publication); 0.00836 mM for 7,7'-iminobis(4-hydroxynaphthalene-2-sulfonic acid) (pH and temperature not specified in the publication)
Function: physiological function (RNA editing ligase 1 is a key component of the trypanosomatid editosome)
Cloning: expressed in Sf9 insect cells
Purification: purified via a C-terminal tandem affinity purification tag

Englert, M.; Sheppard, K.; Gundllapalli, S.; Beier, H.; Soell, D. Branchiostoma floridae has separate healing and sealing enzymes for 5'-phosphate RNA ligation (2010), Proc. Natl. Acad. Sci. USA, 107, 16834-16839.
Organisms: Branchiostoma floridae
Substrates and products: ATP + (ribonucleotide)n + (ribonucleotide)m -> AMP + diphosphate + (ribonucleotide)n+m; the RNA ligase has a a strict requirement for RNA substrates with a 2'-phosphate terminus for the ligation of RNAs with 5'-phosphate and 3'-hydroxyl ends. RNA ligase forms a 2'-phosphomonoester-3',5'-phosphodiester junction
Function: physiological function (the combined activities of RNA ligase and polynucleotide kinase/cyclic phosphodiesterase constitute the 5'-phosphate RNA ligation pathway)
Variants: K184A (inactive)

Zhelkovsky, A.M.; McReynolds, L.A. Simple and efficient synthesis of 5' pre-adenylated DNA using thermostable RNA ligase (2011), Nucleic Acids Res., 39, e117.
Organisms: Methanothermobacter thermautotrophicus
Substrates and products: the enzyme catalyzes an adenylation reaction that is specific for ATP and either ssDNA or RNA. It does not require synthesis of a template strand for adenylation. To achieve quantitative DNA adenylation, single turnover reaction condition with substrate to enzyme ratio 1:1 should be used
pH optimum: 6-6.5 (in the presence of Mg2+, the reaction has a pH optimum of 6.06.5)
Temperature optimum: 60-65 °C
Thermal stability: 60-65 °C (optimal for stability)
Application: synthesis (efficient synthesis of 5' pre-adenylated DNA)

Chen, Y.R.; Zheng, Y.; Liu, B.; Zhong, S.; Giovannoni, J.; Fei, Z. A cost-effective method for Illumina small RNA-Seq library preparation using T4 RNA ligase 1 adenylated adapters (2012), Plant Methods, 8, 41.
Organisms: Escherichia coli
Substrates and products: ATP + (ribonucleotide)n + (ribonucleotide)m -> AMP + diphosphate + (ribonucleotide)n+m (T4 RNA ligase 1 can efficiently adenylate DNA oligos with 5' phosphate and 3' blocking group)
Temperature optimum: 25 °C (assay at)

Das, U.; Shuman, S. 2-Phosphate cyclase activity of RtcA: a potential rationale for the operon organization of RtcA with an RNA repair ligase RtcB in Escherichia coli and other bacterial taxa (2013), RNA, 19, 1355-1362.
Organisms: Escherichia coli
Substrates and products: RtcA is able of cyclizing a 2'-phosphate RNA end in high yield. The rate of 2'-phosphate cyclization by RtcA is five orders of magnitude slower than 3'-phosphate cyclization, notwithstanding that RtcA binds with similar affinity to RNA3'p and RNA2'p substrates
pH optimum: 7.4 (assay at)
Temperature optimum: 37 °C (assay at)
Cloning: expressed in Escherichia coli as a His-tagged fusion protein
Purification: using Ni-NTA chromatography

Chauleau, M.; Shuman, S. Kinetic mechanism of nick sealing by T4 RNA ligase 2 and effects of 3-OH base mispairs and damaged base lesions (2013), RNA, 19, 1840-1847.
Organisms: Tequatrovirus T4
Substrates and products: ATP + (ribonucleotide)n + (ribonucleotide)m -> AMP + diphosphate + (ribonucleotide)n+m (the kinetic mechanism of single-turnover nick sealing by T4 Rnl2-AMP is explored by using a rapid mix-quench method and the effects of 3'-OH mispairs and base damage lesions on the rates of nick 5'-adenylylation and phosphodiester synthesis is determined. With respect to the sealing of perfectly paired nicks the rates of step 2 catalysis are rapid (9.5-17.9/sec) and similar in magnitude to the step 3 rates (7.9-32/sec). Rnl2 is kinetically sensitive to all 3'-OH base mispairs)
kcat: the kinetic mechanism of single-turnover nick sealing by T4 Rnl2-AMP is explored by using a rapid mix-quench method and the effects of 3'-OH mispairs and base damage lesions on the rates of nick 5'-adenylylation and phosphodiester synthesis is determined. With respect to the sealing of perfectly paired nicks the rates of step 2 catalysis are rapid (9.5-17.9/sec) and similar in magnitude to the step 3 rates (7.9-32/sec). Rnl2 is kinetically sensitive to all 3'-OH base mispairs
pH optimum: 6.8 (assay at)
Cloning: expressed in Escherichia coli as a His-tagged fusion protein
Purification: using Ni-NTA chromatography

Moreira, S.; Noutahi, E.; Lamoureux, G.; Burger, G. Three-dimensional structure model and predicted ATP interaction rewiring of a deviant RNA ligase 2 (2015), BMC Struct. Biol., 15, 20 .
Organisms: Diplonema papillatum
Natural substrates and products: ATP + (ribonucleotide)n-3'-hydroxyl + 5'-phospho-(ribonucleotide)m -> (ribonucleotide)n+m + AMP + diphosphate
Cofactors: ATP
Metals and ions: Mg2+ (dependent on)

Enzyme: EC 6.5.1.3: RNA ligase (ATP).
Nandakumar 2004, Names used: RNA ligase 2; Rnl2
Martins 2004, Names used: DraRnI
Deng 2004, Names used: RNA editing ligase 1; TbREL1
Blondal 2005, Names used: RNA ligase 1
Nandakumar 2006, Protein: Y10A (P32277)
Nandakumar 2006, Names used: RNA ligase 2; Rnl2
El Omari 2006, Names used: RNA ligase 1
Wang 2006, Names used: Trl1
Raymond 2007, Names used: DraRnl
Wang 2007, Names used: RNA ligase 1; Rnl1
Vicens 2009, Protein: strain PCC 7120
Amaro 2008, Protein: REL1 (P86927)
Amaro 2008, Names used: REL1; RNA-editing ligase 1
Sillero 2009, Names used: RNA ligase; T4 RNA ligase
Swift 2009, Names used: RNA ligase
Park 2011, Names used: T4 RNA ligase 2; T4Rnl2
Durrant 2010, Protein: REL1 (P86927)
Durrant 2010, Names used: REL1; RNA editing ligase 1
Englert 2010, Protein: C3YGD8
Englert 2010, Names used: RNL
Chen 2012, Names used: T4 RNA ligase 1
Das 2013, Names used: RtcA
Chauleau 2013, Names used: Rnl2; T4 RNA ligase 2
Moreira 2015, Protein: A0A0P0IR96
Moreira 2015, Names used: RNA ligase 2; RNL